Olfr606 (MGI:MGI:3030440)
Organism: Mus musculus
Type: Gene Ontology causal activity model

Annotated activities:
- Or51l14 acts causally upstream of or within sensory perception of smell [PMID 14611657]
- Or51l14 acts causally upstream of or within G protein-coupled receptor signaling pathway [PMID 14611657]
- Or51l14 has olfactory receptor activity [PMID 14611657]
Other statements:
- Or51l14 (located in membrane) [PMID 14611657]